FigS4-Dright.ode (SBML model, repository matthiaskoenig/sbmlutils)

XPP model
This model was converted from XPP ode format to SBML using sbmlutils-0.1.5a6.
# XPP scripts for supplementary Figure S4D right of # Maex R, Grinevich VP, Grinevich V, Budygin E, Bencherif M, Gutkin B (2014) # Understanding the role a7 nicotinic receptors play in dopamine efflux # in nucleus accumbens. ACS Chemical Neuroscience 5, 1032-1040. # # Activation model of Figure 3B; varying the dose of TC-7020. # simulating the effect of pre-applying a positive allosteric modulator before the partial agonist TC-7020 is applied (green) # or the effect of single application of an intrinsically active PAM such as 4BP-TQS (a nondensensitizing agonist) (red).
# Output is accumbal dopamine concentration in microM.
# Naming conventions # # V_ = membrane voltage of (neuron or neuron population) # R_ = release of (transmitter) # C_ = concentration of (transmitter) # I_ = membrane current of (channel or receptor) # P_ = presynatic membrane current of (receptor) # tau_ = time-constant of # tmin_ = minimum value of time-constant of # tmax_ = maximum value of time-constant of # inf_ = steady-state value of # act_ = level of activation of (receptor) # des_ = level of desensitisation of (receptor) # w_ = weight of # EC50_ = halfmax concentration of steady-state response # Ktau_ = halfmax concentration of time-constant # stim_ = stimulation by
# glu = glutamate or glu-ergic neuron (population) # dop = dopamine or dopamine-ergic neuron (population) # gab = gaba or gaba-ergic neuron (population) # ach = acetylcholine # nic = nicotine # a7 = alpha7-type nicACh receptor # a4b2 = alpha4-beta2-type nicACh receptor # bas = basal #
# Units # time seconds # concentration microMolar (nanoMolar in printed figures)
# Transfer functions (input-output) # sigmoid f(x) = 1/(1 + exp(-x)) # halfwave rectification hwr(x) = heav(x) * x # clipped at 0 and 1 clip(x) = (1 + (x-1) * (heav (1-x))) * heav(x) # Hill equation # Hill(x,K,n) = 1 / (1 + (K/x)^n) Hill(x,K,n) = x^n / (x^n + K^n) # competitive Hill ---THIS IS NEW and allows for competitive inhibition between up to three compounds --- compHill(x,y,z,wx,wy,wz,Kx,Ky,Kz,n) = \ (wx * x^n/(x^n + Kx^n * (1 + (y/Ky)^n + (z/Kz)^n))) + \ (wy * y^n/(y^n + Ky^n * (1 + (x/Kx)^n + (z/Kz)^n))) + \ (wz * z^n/(z^n + Kz^n * (1 + (x/Kx)^n + (y/Ky)^n))) # rectangular pulse rect_pulse(t,from,to,amp) = amp * (heav (t-from) - heav (t-to))
# THE MODEL (some of this code is based on Graupner & Gutkin)
# We now have two neuron populations sharing inputs from # glu neurons (mostly a7-driven) and through a4b2 receptors. # The parameter coefficients r and s specify the balance # between these inputs.
par s=0,r=0.7
# the dynamics of the dopaminergic neuron population V_dop
V_dop' = (-V_dop - I_gab + hwr (I_basDop + s*I_glu + r*I_b2)) / tau_Vdop
par tau_Vdop=0.02,I_basDop=0.1 aux aux_hwr=hwr (I_basDop + s*I_glu + r*I_b2)
# the dynamics of the gaba-ergic neuron population V_gab
V_gab' = (-V_gab + hwr ((1-s)*I_glu + (1-r)*I_b2)) / tau_Vgab
par tau_Vgab=0.02
# the (stationary) glutamatergic input I_glu to dopamine (and GABA) neurons
I_glu = w_glu * clip (V_glu + P_glu)
par w_glu=1,V_glu=0.1
# the (varying) gaba-ergic input I_gab to dopamine neurons
I_gab = w_gab * clip (V_gab + I_basGab)
aux auxI_gab=I_gab par w_gab=1.5 par I_basGab=-0.05 aux auxI_gab=I_gab
# the presynaptic facilitation of glu input to dopamine (and GABA) neurons
P_glu = P_a7
# the dynamics of presynaptic a7 receptors (same single variable for # glu inputs to dopamine cells in VTA and medium spiny neurons in striatum)
# HERE WE ABOLISH THE DESENSITIZATION TO SIMULATE THE PAM EFFECT # P_a7 = act_a7 * (1 - des_a7) P_a7 = act_a7
aux auxP_a7=P_a7 aux auxact_a7=act_a7 aux auxsen_a7=1-des_a7
# /* activation of alpha7 */
act_a7' = (- act_a7 + inf_actA7) / tau_actA7
inf_actA7 = compHill(C_ach, C_nic, C_agA7, \ 1, w_actNicA7, w_actAgA7, \ EC50_A7ach, EC50_A7nic, EC50_A7ag, Hill_actA7)
par EC50_A7=80 par EC50_A7ach=68 par EC50_A7nic=13 par Hill_actA7=1.73 par EC50_A7ag=0.03 par w_actNicA7=0.8 par w_actAgA7=0.3 par tau_actA7=0.005
# WE CAN IN ADDITION PUT THE EFFICACY TO 100 % TO SIMULATE THE EFFECT OF AN INTRINSICALLY ACTIVE PAM. # par w_actAgA7=1.0
# /* desensitisation of alpha7 */
des_a7' = (- des_a7 + inf_desA7) / tau_desA7
inf_desA7 = compHill( 0, C_nic, C_agA7, \ 1, 1, 1, \ 1, IC50_A7nic, IC50_A7ag, Hill_desA7)
par IC50_A7nic=1.3 par Hill_desA7=2
par IC50_A7ag=0.002
tau_desA7 = tmin_desA7 + \ tmax_desA7 * (1 - inf_desA7) aux aux_tdA7=tau_desA7
par tmin_desA7=0.05 par tmax_desA7=120
# the dynamics of somatic a4b2 receptors on the soma/dendrite of dopamine neurons
I_b2 = act_b2 * (1 - des_b2)
aux auxI_b2=I_b2 aux auxact_b2=act_b2 aux auxsen_b2=1-des_b2
# /* activation of alpha4beta2 */
act_b2' = (- act_b2 + inf_actB2) / tau_actB2
inf_actB2 = compHill(C_ach, C_nic, C_agB2, \ 1, w_actNicB2, w_actAgB2, \ EC50_B2ach, EC50_B2nic, EC50_B2ag, Hill_actB2)
par EC50_actB2=30 par EC50_B2ach=30 par EC50_B2ag=30 par EC50_B2nic=0.23 par Hill_actB2=1.05 par w_actNicB2=2 par w_actAgB2=1 par tau_actB2=0.005
# /* desensitisation */
des_b2' = (- des_b2 + inf_desB2) / tau_desB2
inf_desB2 = Hill (C_nic + C_agB2, EC50_desB2, Hill_desB2)
tau_desB2 = tmin_desB2 + \ tmax_desB2 * Hill (Ktau_desB2, C_nic + C_agB2, Htau_desB2)
aux aux_tdB2=tau_desB2
par EC50_desB2=0.061 par Hill_desB2=0.5 par tmin_desB2=0.5 par tmax_desB2=600 par Ktau_desB2=0.11 par Htau_desB2=3
# the dynamics of dopamine release AND RE-UPTAKE # This is a bit complicated because for a fair comparison, all dopamine levels # are normalized to the same fixed baseline (about 50 nanoMolar). Hence we assume # that homeostatic mechanisms are at work that keep the baseline fixed under variable # parameter conditions (mostly varying cholinergic tones).
R_dop' = (C_basDop * (1 + (V_dop-ss_Vdop) / ss_Vdop) - R_dop) / tau_Rdop - R_dop * Vmax_Rdop / (R_dop + EC50_Rdop)
par tau_Rdop=0.2,P_a7bas=0.01 par C_basDop=0.1 # the following values are from Chen and Budygin 2007 par Vmax_Rdop=1.3 par EC50_Rdop=0.2
# the physiological (ach) and pharmacological (nic, specific a7 and a4b2 agonists) stimuli
# /* acetylcoline */ par C_ach=0
# /* nicotine */ stim_nic = bas_nic + rect_pulse (t, 66, 67, dose_Nic)
par dose_nic=1
# we now simulate an alpha function as a second-order ode # the alpha-function is area normalized # to calculate its peak, take amplitude and divide by 10*e
C_nic_nic' = (-C_nic_nic + stim_nic)/tau1_nic C_nic' = (-C_nic + C_nic_nic)/tau2_nic
par tau1_nic=10,tau2_nic=10,bas_nic=0
# /* alpha7 agonist */
stim_a7 = rect_pulse (t, 36, 37, dose_Aga7)
# THIS IS THE PARAMETER VARIED IN THE FIGURE # par dose_Aga7=0.1 # par dose_Aga7=0.3 par dose_Aga7=0.5 # par dose_Aga7=1.0 # par dose_Aga7=2.0
C_agA7A7' = (-C_agA7A7 + stim_a7) / tau1_agA7 C_agA7' = (-C_agA7 + C_agA7A7) / tau2_agA7
par tau1_agA7=10,tau2_agA7=100
# /* alpha4 beta2 agonist */
stim_b2 = rect_pulse (t, 60, 61, 0) C_agB2' = (-C_agB2 + stim_b2) / tau_agB2
par tau_agB2=10
# /* calculating the steady-states (in reverse order) */ ss_Ib2 = compHill( C_ach, 0, 0, \ 1, w_actNicB2, w_actAgB2, \ EC50_B2ach, EC50_B2nic, EC50_B2ag, Hill_actB2) ss_Pa7 = compHill( C_ach, 0, 0, \ 1, w_actNicA7, w_actAgA7, \ EC50_A7ach, EC50_A7nic, EC50_A7ag, Hill_actA7) ss_Pglu = ss_Pa7 ss_Iglu = w_glu * clip (V_glu + ss_Pglu) ss_Vgab = hwr ((1-s)*ss_Iglu + (1-r)*ss_Ib2) ss_Igab = w_gab * clip (ss_Vgab + I_basGab) ss_Vdop = - ss_Igab + hwr (I_basDop + s*ss_Iglu + r*ss_Ib2) # aux auxss_Vdop=ss_Vdop
# the initial conditions act_a7(0)=0 des_a7(0)=0 act_b2(0)=0 des_b2(0)=0 V_dop(0)=0 V_gab(0)=0 C_nic(0)=bas_nic C_nic_nic(0)=bas_nic
# the numerical parameters @ MAXSTOR=500000 @ BOUNDS=1e+8 @ DT=0.005 @ TOTAL=150 @ xlo=20 @ xhi=120 @ ylo=0 @ yhi=0.12 @ METHOD=rk @ NJMP=20 @ YP=r_dop done
This file has been produced by sbmlutils.
Copyright © 2017 Matthias Koenig
Redistribution and use of any part of this model, with or without modification, are permitted provided that the following conditions are met:
Redistributions of this SBML file must retain the above copyright notice, this list of conditions and the following disclaimer.
Redistributions in a different form must reproduce the above copyright notice, this list of conditions and the following disclaimer in the documentation and/or other materials provided with the distribution.


Rules and equations
- d(v_dop)/dt = (-v_dop - i_gab + hwr(i_basdop + s * i_glu + r * i_b2)) / tau_vdop
- d(v_gab)/dt = (-v_gab + hwr((1 - s) * i_glu + (1 - r) * i_b2)) / tau_vgab
- d(act_a7)/dt = (-act_a7 + inf_acta7) / tau_acta7
- d(des_a7)/dt = (-des_a7 + inf_desa7) / tau_desa7
- d(act_b2)/dt = (-act_b2 + inf_actb2) / tau_actb2
- d(des_b2)/dt = (-des_b2 + inf_desb2) / tau_desb2
- d(r_dop)/dt = (c_basdop * (1 + (v_dop - ss_vdop) / ss_vdop) - r_dop) / tau_rdop - r_dop * vmax_rdop / (r_dop + ec50_rdop)
- d(c_nic_nic)/dt = (-c_nic_nic + stim_nic) / tau1_nic
- d(c_nic)/dt = (-c_nic + c_nic_nic) / tau2_nic
- d(c_aga7a7)/dt = (-c_aga7a7 + stim_a7) / tau1_aga7
- d(c_aga7)/dt = (-c_aga7 + c_aga7a7) / tau2_aga7
- d(c_agb2)/dt = (-c_agb2 + stim_b2) / tau_agb2
- aux_hwr = hwr(i_basdop + s * i_glu + r * i_b2)
- i_glu = w_glu * clip(v_glu + p_glu)
- i_gab = w_gab * clip(v_gab + i_basgab)
- auxi_gab = i_gab
- p_glu = p_a7
- p_a7 = act_a7
- auxp_a7 = p_a7
- auxact_a7 = act_a7
- auxsen_a7 = 1 - des_a7
- inf_acta7 = comphill(c_ach, c_nic, c_aga7, 1, w_actnica7, w_actaga7, ec50_a7ach, ec50_a7nic, ec50_a7ag, hill_acta7)
- inf_desa7 = comphill(0, c_nic, c_aga7, 1, 1, 1, 1, ic50_a7nic, ic50_a7ag, hill_desa7)
- tau_desa7 = tmin_desa7 + tmax_desa7 * (1 - inf_desa7)
- aux_tda7 = tau_desa7
- i_b2 = act_b2 * (1 - des_b2)
- auxi_b2 = i_b2
- auxact_b2 = act_b2
- auxsen_b2 = 1 - des_b2
- inf_actb2 = comphill(c_ach, c_nic, c_agb2, 1, w_actnicb2, w_actagb2, ec50_b2ach, ec50_b2nic, ec50_b2ag, hill_actb2)
- inf_desb2 = hill(c_nic + c_agb2, ec50_desb2, hill_desb2)
- tau_desb2 = tmin_desb2 + tmax_desb2 * hill(ktau_desb2, c_nic + c_agb2, htau_desb2)
- aux_tdb2 = tau_desb2
- stim_nic = bas_nic + rect_pulse(t, 66, 67, dose_nic)
- stim_a7 = rect_pulse(t, 36, 37, dose_aga7)
- stim_b2 = rect_pulse(t, 60, 61, 0)
- ss_ib2 = comphill(c_ach, 0, 0, 1, w_actnicb2, w_actagb2, ec50_b2ach, ec50_b2nic, ec50_b2ag, hill_actb2)
- ss_pa7 = comphill(c_ach, 0, 0, 1, w_actnica7, w_actaga7, ec50_a7ach, ec50_a7nic, ec50_a7ag, hill_acta7)
- ss_pglu = ss_pa7
- ss_iglu = w_glu * clip(v_glu + ss_pglu)
- ss_vgab = hwr((1 - s) * ss_iglu + (1 - r) * ss_ib2)
- ss_igab = w_gab * clip(ss_vgab + i_basgab)
- ss_vdop = -ss_igab + hwr(i_basdop + s * ss_iglu + r * ss_ib2)
- t = time

Functions
- max(x, y) = {x if x > y; otherwise y}
- min(x, y) = {x if x < y; otherwise y}
- heav(x) = {0 if x < 0; 0.5 if x = 0; 1 if x > 0}
- mod(x, y) = {x - y * ceiling(x / y) if x < 0 xor y < 0; otherwise x - y * floor(x / y)}
- f(x) = 1 / (1 + exp(-x))
- hwr(x) = heav(x) * x
- clip(x) = (1 + (x - 1) * heav(1 - x)) * heav(x)
- hill(x, k, n) = x^n / (x^n + k^n)
- comphill(x, y, z, wx, wy, wz, kx, ky, kz, n) = wx * x^n / (x^n + kx^n * (1 + (y / ky)^n + (z / kz)^n)) + wy * y^n / (y^n + ky^n * (1 + (x / kx)^n + (z / kz)^n)) + wz * z^n / (z^n + kz^n * (1 + (x / kx)^n + (y / ky)^n))
- rect_pulse(t, from, to, amp) = amp * (heav(t - from) - heav(t - to))

Parameters
s = 0; r = 0.7; tau_vdop = 0.02; i_basdop = 0.1; tau_vgab = 0.02; w_glu = 1; v_glu = 0.1; w_gab = 1.5; i_basgab = -0.05; ec50_a7 = 80; ec50_a7ach = 68; ec50_a7nic = 13
hill_acta7 = 1.73; ec50_a7ag = 0.03; w_actnica7 = 0.8; w_actaga7 = 0.3; tau_acta7 = 0.005; ic50_a7nic = 1.3; hill_desa7 = 2; ic50_a7ag = 0.002; tmin_desa7 = 0.05; tmax_desa7 = 120; ec50_actb2 = 30; ec50_b2ach = 30
ec50_b2ag = 30; ec50_b2nic = 0.23; hill_actb2 = 1.05; w_actnicb2 = 2; w_actagb2 = 1; tau_actb2 = 0.005; ec50_desb2 = 0.061; hill_desb2 = 0.5; tmin_desb2 = 0.5; tmax_desb2 = 600; ktau_desb2 = 0.11; htau_desb2 = 3
tau_rdop = 0.2; p_a7bas = 0.01; c_basdop = 0.1; vmax_rdop = 1.3; ec50_rdop = 0.2; c_ach = 0; dose_nic = 1; tau1_nic = 10; tau2_nic = 10; bas_nic = 0; dose_aga7 = 0.5; tau1_aga7 = 10
tau2_aga7 = 100; tau_agb2 = 10; act_a7 = 0; des_a7 = 0; act_b2 = 0; des_b2 = 0; v_dop = 0; v_gab = 0; c_nic = 0; c_nic_nic = 0; r_dop = 0; c_aga7a7 = 0
c_aga7 = 0; c_agb2 = 0

Initial assignments
- c_nic = bas_nic
- c_nic_nic = bas_nic